Regulon: AP3 regulon
Species: Arabidopsis thaliana
Database: ATRM (Arabidopsis Transcriptional Regulatory Map)
Regulator gene: AT3G54340, K-box region and MADS-box transcription factor family protein

Activated targets (12):
- PUP18 (AT1G57990), purine permease 18: PMID 18417639
- CRC (AT1G69180), Plant-specific transcription factor YABBY family protein: PMID 15598802, 14729915
- NAP (AT1G69490), NAC-like, activated by AP3/PI: PMID 9489703, 11041886, 18417639
- MEE14 (AT2G15890), maternal effect embryo arrest 14: PMID 18417639
- SAG13 (AT2G29350), senescence-associated gene 13: PMID 18417639
- SUP (AT3G23130), C2H2 and C2HC zinc fingers superfamily protein: PMID 9061945, 20409275, 11874573, 11006335
- AP3 (AT3G54340), K-box region and MADS-box transcription factor family protein: PMID 12121446, 11027713, 11923195, 16640596, 10607296, 7907276, 19033361
- HXK1 (AT4G29130), hexokinase 1: PMID 18417639
- MERI5B (AT4G30270), xyloglucan endotransglucosylase/hydrolase 24: PMID 18417639
- AT4G35770, Rhodanese/Cell cycle control phosphatase superfamily protein: PMID 18417639
- PI (AT5G20240), K-box region and MADS-box transcription factor family protein: PMID 11283333, 10769227, 15918886, 11526079, 19276203
- AtSTP13 (AT5G26340), Major facilitator superfamily protein: PMID 18417639

Repressed targets (3):
- AP1 (AT1G69120), K-box region and MADS-box transcription factor family protein: PMID 16640596, 18417639, 19033361
- GNL (AT4G26150), cytokinin-responsive gata factor 1: PMID 18417639
- GNC (AT5G56860), GATA type zinc finger transcription factor family protein: PMID 18417639
